Compound: Bepridil
KEGG compound C06847

## Properties
- Formula: C24H34N2O
- Exact mass: 366.2671
- Mol weight: 366.54

## Comment
- Same as: D07520

## Cross-references
- CAS: 64706-54-3
- PubChem: 9065
- ChEBI: 3061
- J-GLOBAL: J19.767J
